MNXR155615: Diacylglycerol kinase(18:2(9Z,12Z)/20:5(5Z,8Z,11Z,14Z,17Z))

Reaction: 1,2-Diacyl-sn-glycerol(18:2(9Z,12Z)/20:5(5Z,8Z,11Z,14Z,17Z)) + ATP = 1-9,12-octadecadienoyl-2-5,8,11,14,17-eicosapentaenoyl-sn-glycerol-3-phosphate + ADP
Not balanced or not checked.
Compounds:
- 1,2-Diacyl-sn-glycerol(18:2(9Z,12Z)/20:5(5Z,8Z,11Z,14Z,17Z)) (MNXM1091559; biggM:12dgr182n6205n3)
- ATP (MNXM3; chebi:30616), C10H12N5O13P3, charge -4, SMILES NC1=NC=NC2=C1N=CN2[C@@H]1O[C@H](COP(=O)([O-])OP(=O)([O-])OP(=O)([O-])[O-])[C@@H](O)[C@H]1O
- 1-9,12-octadecadienoyl-2-5,8,11,14,17-eicosapentaenoyl-sn-glycerol-3-phosphate (MNXM1093569; biggM:pa182n6205n3)
- ADP (MNXM40333; chebi:456216), C10H12N5O10P2, charge -3, SMILES NC1=NC=NC2=C1N=CN2[C@@H]1O[C@H](COP(=O)([O-])OP(=O)([O-])[O-])[C@@H](O)[C@H]1O

The same reaction in each source database:
- BiGG DAGK_LNA_EPA_c (Diacylglycerol kinase(18:2(9Z,12Z)/20:5(5Z,8Z,11Z,14Z,17Z))): ADP C10H12N5O10P2 + H+ + 1-9,12-octadecadienoyl-2-5,8,11,14,17-eicosapentaenoyl-sn-glycerol-3-phosphate = ATP C10H12N5O13P3 + 1,2-Diacyl-sn-glycerol(18:2(9Z,12Z)/20:5(5Z,8Z,11Z,14Z,17Z))
